retinal ganglion cell development and retinal layer formation enabled by adamts10 (D.rerio)
Organism: Danio rerio
Type: Gene Ontology causal activity model
Gene products: adamts10

Activities:
1. activity of adamts10 [PMID 36148008]
   is causally upstream of or within retina layer formation [PMID 36148008]